Automatic matches of the figure's words to Homo sapiens gene names (unchecked): PTBP2, NUMBL, LIMK1, PUM2, PTBP1

Paper: PMC6689752
Pathway figure: Regulatory effects of micro-RNAs (miR) on specific stages of neuronal development
